Reaction: NADH + H(+) + biphenyl-2,2'-diol + O2 = biphenyl-2,2',3-triol + NAD(+) + H2O
Mass and charge balanced.
Compounds:
- NADH (MNXM10; chebi:57945), C21H27N7O14P2, charge -2, SMILES NC(=O)C1=CN([C@@H]2O[C@H](COP(=O)([O-])OP(=O)([O-])OC[C@H]3O[C@@H](N4C=NC5=C4N=CN=C5N)[C@H](O)[C@@H]3O)[C@@H](O)[C@H]2O)C=CC1
- H(+) (MNXM1; mnx:PROTON), H, charge 1, SMILES [H+]
- biphenyl-2,2'-diol (MNXM44344; chebi:28970), C12H10O2, charge 0, SMILES OC1=CC=CC=C1C1=CC=CC=C1O
- O2 (MNXM735438; chebi:15379), O2, charge 0, SMILES O=O
- biphenyl-2,2',3-triol (MNXM3552; chebi:28517), C12H10O3, charge 0, SMILES OC1=CC=CC=C1C1=CC=CC(O)=C1O
- NAD(+) (MNXM8; chebi:57540), C21H26N7O14P2, charge -1, SMILES NC(=O)C1=CC=C[N+]([C@@H]2O[C@H](COP(=O)([O-])OP(=O)([O-])OC[C@H]3O[C@@H](N4C=NC5=C4N=CN=C5N)[C@H](O)[C@@H]3O)[C@@H](O)[C@H]2O)=C1
- H2O (WATER; mnx:WATER), H2O, charge 0, SMILES [H]O[H]

The same reaction in each source database:
- MetaCyc: 2,2'-dihydroxybiphenyl + dioxygen + NADH + H+ => 2,2',3-trihydroxybiphenyl + H2O + NAD+
- Rhea: biphenyl-2,2'-diol + NADH + O2 + H(+) = biphenyl-2,2',3-triol + NAD(+) + H2O
- ModelSEED: NADH + O2 + H+ + 2,2'-Dihydroxybiphenyl = H2O + NAD + 2,2',3-Trihydroxybiphenyl

Names: 2,2'-dihydroxybiphenyl-3-monooxygenase; RXN-13150.c; 2-hydroxybiphenyl 3-monooxygenase
EC numbers: 1.14.13.44 (2-hydroxybiphenyl 3-monooxygenase)
Source identifiers: MetaCyc RXN-13150, Rhea 63512, ModelSEED rxn23423
MetaNetX MNXR117925
